# ShK Toxin
Type: peptide

Targets:
- Kv1.1 [Kcna1] (channel blocker; pIC50 10.8; rat; PMID 7517498)
- Kv1.3 [Kcna3] (channel blocker; pIC50 9.9-12.0; rat; PMID 9830012, 14622016, 8567178)
- Kv1.6 [Kcna6] (channel blocker; pIC50 9.8; rat; PMID 9830012)
- Kv1.7 [Kcna7] (channel blocker; pIC50 7.9; mouse; PMID 9488722)
- Kv3.2 [KCNC2] (channel blocker; pIC50 9.5; human; PMID 15709110)